4-chlorocatechol degradation (MetaCyc pathway)

8 reactions in ModelSEED biochemistry, ordered through shared intermediates.

1. O2 + 4-Chlorocatechol => 2 H+ + 3-Chloro-cis,cis-muconate
  R04258, rxn02969; EC 1.13.11.1
2. 3-Chloro-cis,cis-muconate <=> Cl- + 4-Carboxymethylenebut-2-en-4-olide
  R05391, rxn06910; EC 5.5.1.7
3. H2O + 4-Carboxymethylenebut-2-en-4-olide <=> H+ + Maleylacetate
  4-Carboxymethylenebut-2-en-4-olide lactonohydrolase, rxn02747; EC 3.1.1.45
4. NADH + H+ + Maleylacetate => NAD + 3-Oxoadipate
  3-oxoadipate:NAD+ oxidoreductase, rxn02141; EC 1.3.1.32; dG'0 -15.5 +/- 0.4 kcal/mol (eQuilibrator)
5. 3-Oxoadipate + NAD-P-OR-NOP <=> H+ + Maleylacetate + NADH-P-OR-NOP
  maleylacetate reductase, rxn20159; EC 1.3.1.32
6. NADPH + H+ + Maleylacetate => NADP + 3-Oxoadipate
  3-oxoadipate:NADP+ oxidoreductase, rxn02142; EC 1.3.1.32; dG'0 -15.5 +/- 0.4 kcal/mol (eQuilibrator)
7. 2-Chloro-5-oxo-2,5-dihydrofuran-2-acetate <=> H+ + 3-Chloro-cis,cis-muconate
  2-Chloro-2,5-dihydro-5-oxofuran-2-acetate lyase (decyclizing), rxn02970; EC 5.5.1.7
8. 2-Chloro-5-oxo-2,5-dihydrofuran-2-acetate <=> H+ + Cl- + 4-Carboxymethylenebut-2-en-4-olide
  R04500, rxn06711

Classes: Chlorocatechol Degradation; Chloroaromatic Compound Degradation; Chlorinated Compound Degradation; Aromatic Compound Degradation; Degradation/Utilization/Assimilation